Vps45 (MGI:MGI:891965)
Organism: Mus musculus
Type: Gene Ontology causal activity model

Annotated activities:
- Vps45 has protein binding; input Vps18 [physical interaction: PMID 14668490]
- Vps45 has protein binding [physical interaction: PMID 9045632]
Other statements:
- Vps45 (located in Golgi membrane) [direct assay: PMID 9045632]
- Vps45 (located in endosome membrane) [direct assay: PMID 9045632]